Ortholog: coiled-coil domain-containing protein 88B
KEGG ortholog K25813
Symbol: CCDC88B

[Genes in model organisms]
  Homo sapiens (human): CCDC88B
  Rattus norvegicus (rat): Ccdc88b
